Variant: CYP17A1 deficiency
KEGG variant 1586v1, Homo sapiens
Type: Loss of function
Gene: CYP17A1  cytochrome P450 family 17 subfamily A member 1

Variations
- mutations; OmimVar: 609300

Networks
- Steroid hormone biosynthesis (nt06019)

Diseases
- Congenital adrenal hyperplasia (H00216)

References
- Geller DH et al. The genetic and functional basis of isolated 17,20-lyase deficiency. Nat Genet 17:201-5 (1997) PMID:9326943
